Organism: Chloroflexia
Source: RegPrecise 3
Regulator type: Transcription factor
Regulation mode: repressor
Genomes: Herpetosiphon aurantiacus ATCC 23779 (4 genes); Chloroflexus aggregans DSM 9485 (5 genes); Roseiflexus sp. RS-1 (8 genes); Roseiflexus castenholzii DSM 13941 (5 genes); Chloroflexus sp. Y-400-fl (4 genes)
Most common sites: CTTTTAGGTATGCCTAAATA, AATTTAGGGAATACTAAAAA, ATTTTAGGTTAGGCTAAAAT, GTTTTAGGTCTACCTAAATT, ATTTTAGGAATGCCTAAATT, GATTTAGGCAAGACAAAATT

Regulated gene orthologs, most conserved first:
- mntA (Manganese ABC transporter, periplasmic-binding protein): 5 of 5 genomes (Haur_4030, Cagg_3553, RoseRS_3070, Rcas_1724, Chy400_0210)
- mntB (Manganese ABC transporter, ATP-binding protein): 5 of 5 genomes (Haur_4029, Cagg_3554, RoseRS_3069, Rcas_1723, Chy400_0209)
- mntC (Manganese ABC transporter, inner membrane permease protein): 5 of 5 genomes (Haur_4028, Cagg_3555, RoseRS_3068, Rcas_1722, Chy400_0208)
- mntD (Manganese ABC transporter, inner membrane permease protein): 5 of 5 genomes (Haur_4027, Cagg_3556, RoseRS_3067, Rcas_1721, Chy400_0207)
- mntR (Mn-dependent transcriptional regulator MntR, DtxR family): 2 of 5 genomes (RoseRS_3986, Rcas_3322)
- mntH (Manganese transport protein MntH, NRAMP family): 1 of 5 genomes (Cagg_1154)
- MntR2 (Mn-dependent transcriptional regulator MntR, DtxR family): 1 of 5 genomes (RoseRS_4512)
- feoB1 (Ferrous iron transport protein B): 1 of 5 genomes (RoseRS_4511)
- feoB2 (Ferrous iron transport protein B): 1 of 5 genomes (RoseRS_4510)

Regulog: MntR - Chloroflexia
Biological process: Manganese homeostasis
Effector: Manganese ion, (Mn2+)
Regulator family: DtxR
